Per2: innate immunity interactions
Curated in InnateDB. Organism: Mus musculus.

- Clock physically associates with Per2 enhancer (physical association; Per2 DNA). chromatin immunoprecipitation assay, mast cell, bone marrow, PMID 24060274